Reaction: 2 Fe(II)-[cytochrome c] (MNXM1090057) + nitrous oxide (MNXM738430) = 2 Fe(III)-[cytochrome c] (MNXM1090881) + N2 (MNXM51036) + H2O (WATER)
Not balanced or not checked.

The same reaction in each source database:
- Rhea: N2 + 2 Fe(III)-[cytochrome c] + H2O = nitrous oxide + 2 Fe(II)-[cytochrome c] + 2 H(+)

Names: nitrous-oxide reductase
EC numbers: 1.7.2.4 (nitrous-oxide reductase)
Source identifiers: Rhea 43108
MetaNetX MNXR168271
